MNXR183627: Amylomaltase (maltotriose)

Reaction: alpha-maltotriose + D-maltose = alpha-maltotetraose + D-glucose
Mass and charge balanced.
Compounds:
- alpha-maltotriose (MNXM1104527; chebi:27931), C18H32O16, charge 0, SMILES OC[C@H]1O[C@H](O[C@H]2[C@H](O)[C@@H](O)[C@@H](O[C@H]3[C@H](O)[C@@H](O)[C@@H](O)O[C@@H]3CO)O[C@@H]2CO)[C@H](O)[C@@H](O)[C@@H]1O
- D-maltose (MNXM1106000; chebi:17306), C12H22O11, charge 0, SMILES OC[C@H]1O[C@H](O[C@H]2[C@H](O)[C@@H](O)C(O)O[C@@H]2CO)[C@H](O)[C@@H](O)[C@@H]1O
- alpha-maltotetraose (MNXM1104617; chebi:61988), C24H42O21, charge 0, SMILES OC[C@H]1O[C@H](O[C@H]2[C@H](O)[C@@H](O)[C@@H](O[C@H]3[C@H](O)[C@@H](O)[C@@H](O[C@H]4[C@H](O)[C@@H](O)[C@@H](O)O[C@@H]4CO)O[C@@H]3CO)O[C@@H]2CO)[C@H](O)[C@@H](O)[C@@H]1O
- D-glucose (MNXM1364061; chebi:4167), C6H12O6, charge 0, SMILES OC[C@H]1OC(O)[C@H](O)[C@@H](O)[C@@H]1O
EC numbers: 2.4.1.25 (4-alpha-glucanotransferase); 2.4.1.8 (maltose phosphorylase); 3.2.1.20 (alpha-glucosidase); 4.2.1.131 (carotenoid 1,2-hydratase)

The same reaction in each source database:
- BiGG AMALT1 (Amylomaltase (maltotriose)): D-Glucose + Maltotetraose = Maltose C12H22O11 + Maltotriose C18H32O16
- MetaCyc AMYLOMALT-RXN (Oligo-1,4-1,4-glucantransferase): maltotetraose + D-glucopyranose <=> maltotriose + maltose
- ModelSEED rxn08126 (Amylomaltase (maltotriose); AMALT1; Maltodextrin glucosidase (maltotriose); Maltose:orthophosphate 1-beta-D-glucosyltransferase; Maltose:phosphate 1-beta-D-glucosyltransferase; lycopene hydro-lyase (1-hydroxy-1,2-dihydrolycopene-forming); maltose:phosphate 1-beta-D-glucosyltransferase; maltosephosphorylase): Maltose + Amylotriose = D-Glucose + Maltotetraose
- ModelSEED rxn40708 (Oligo-1,4-1,4-glucantransferase): D-Glucose + Maltotetraose = Amylotriose + beta-Maltose
